2-hydroxybutyric acid
Salmo salar, Comparative Toxicogenomics Database, MeSH C031570

Effects on cell and tissue processes:
- [Dichlorodiphenyl Dichloroethylene affects regulation of cellular amino acid metabolic process] which results in decreased abundance of 2-hydroxybutyric acid, in Hepatocytes, Cells, Cultured (PMID 29148584)
